SERINC4 (Homo sapiens): relations recorded in Comparative Toxicogenomics Database
Gene-to-gene relations here were derived automatically, often by joining two papers through a shared chemical. They need not mean that one gene acts on the other.

SERINC4 is affected by CGP 52608 [PMID 28238834]; N(alpha)-methyl-L-tryptophan [PMID 31054353]; Resveratrol [PMID 23557933]; aldehyde [PMID 25014914]; benzo[a]pyrene [PMID 27901495]; folic acid [PMID 21867686]; leflunomide [PMID 28988120]; methylisothiazolinone [PMID 31629900].
SERINC4 is in a complex with RORA.